Complex: Phosphopantothenoylcysteine synthetase complex
Organism: Homo sapiens
Complex Portal accession: CPX-26667
Also called: COAB complex
Assembly: Homodimer

Catalyzes the second step in the biosynthesis of coenzyme A (CoA) from vitamin B5, in which cysteine is conjugated to 4′-phosphopantothenate to form 4′-phosphopantothenoylcysteine. The biosynthesis of CoA from pantothenate involves five universally conserved steps. First, pantothenate is phosphorylated by pantothenate kinases (CPX-26668). In the second step, 4′-phosphopantothenate is conjugated with cysteine by phosphopantothenoylcysteine synthetase (this complex). The resulting intermediate is then converted to 4′-phosphopantetheine by phosphopantothenoylcysteine decarboxylase (see CPX-26563). The final two steps are catalyzed by phosphopantetheine adenylyltransferase (COASY, Q13057), which adenylates 4′-phosphopantetheine to form dephospho-CoA, followed by phosphorylation of dephospho-CoA by dephospho-CoA kinase (also COASY) to yield the final CoA product.

Properties: Each monomer adopts a three-layer alpha-beta-alpha sandwich architecture. The dimer interface consists of two distinct regions: 1) the first region is formed by interactions between helices 3(10)3, alpha4, and alpha5 from each monomer; 2) the second region is formed by interactions between strands beta2 and beta3 of one monomer and the corresponding 2-fold-related strands of the other monomer, resulting in a small, twisted antiparallel beta-sheet. Additional interactions are contributed by loops comprising residues 203-208 in each monomer.

Gene Ontology: phosphopantothenate--cysteine ligase activity (GO:0004632); coenzyme A biosynthetic process (GO:0015937); catalytic complex (GO:1902494)

Components:
- PPCS (Phosphopantothenate--cysteine ligase, UniProt Q9HAB8), 2 copies

Disease: Variants in PPCS lead to cardiomyopathy, dilated, 2C (CMD2C) [618189]: A form of dilated cardiomyopathy, a disorder characterized by ventricular dilation and impaired systolic function, resulting in congestive heart failure and arrhythmia. Patients are at risk of premature death. CMD2C is an autosomal recessive form with variable severity and age of onset ranging from 2 to 20 years. Death in infancy or early childhood may occur in severely affected children.
EC: 6.3.2.51
Rhea reactions: RHEA:19397, RHEA:25156
PDB structures: 7EDZ
Evidence: physical interaction evidence used in manual assertion (ECO:0000353); wwpdb:1P9O
References: PMID 29754768, PMID 11923312, PMID 12906824